Pathway figure: Rhein Inhibits Microglia-Mediated Neuroinflammation and Neuronal Damage of Alzheimer’s Disease via Regulating the Glutamine–Aspartate–Arginine–NO Metabolic Pathway
Paper: Rhein Inhibits Microglia-Mediated Neuroinflammation and Neuronal Damage of Alzheimer’s Disease via Regulating the Glutamine–Aspartate–Arginine–NO Metabolic Pathway. Bingqing Chi, et al. Int J Mol Sci. 2025 Jul;26(13). PMC12249630, F7

Caption: Rhein inhibits the glutamine aspartate arginine NO metabolic pathway and pathway proteins, thereby alleviating neuroinflammation and neuronal damage
